One subsystem of OptFlux repository model iIN800, a genome-scale metabolic model of Saccharomyces cerevisiae S288C: 18 reactions and 15 genes.

- diphosphate_H4O7P2 -> 2 phosphate_H3O4P in the cytosol. Inorganic pyrophosphatase (EC 3.6.1.1), encoded by IPP1.
- diphosphate_H4O7P2 -> 2 phosphate_H3O4P in the mitochondria. Inorganic pyrophosphatase, mitochondrial (EC 3.6.1.1), encoded by PPA2.
- ADP_C10H15N5O10P2 + phosphate_H3O4P -> 3 H(+) + ATP_C10H16N5O13P3 in the mitochondria. ATP synthase subunit alpha, mitochondrial, encoded by ATP1.
- formate_CH2O2 [cytosol] + ubiquinone-9_C54H82O4 [mitochondria] -> 2 H(+) [extracellular] + ubiquinol [mitochondria] + CO2_CO2 [cytosol]. Formate dehydrogenase (EC 1.2.2.1), no gene assigned.
- fumarate_C4H4O4 <-> malate_C4H6O5 in the cytosol. Fumarate hydratase, mitochondrial (EC 4.2.1.2), encoded by FUM1.
- NAD(+)_C21H27N7O14P2 + malate_C4H6O5 <-> NADH_C21H29N7O14P2 + oxaloacetate_C4H4O5 in the cytosol. Malate dehydrogenase, peroxisomal (EC 1.1.1.37), encoded by MDH3.
- NAD(+)_C21H27N7O14P2 + malate_C4H6O5 <-> NADH_C21H29N7O14P2 + oxaloacetate_C4H4O5 in the cytosol. Malate dehydrogenase, cytoplasmic (EC 1.1.1.37), encoded by MDH2.
- NADH_C21H29N7O14P2 [cytosol] + ubiquinone-9_C54H82O4 [mitochondria] -> NAD(+)_C21H27N7O14P2 [cytosol] + ubiquinol [mitochondria]. External NADH-ubiquinone oxidoreductase 1, mitochondrial (EC 1.6.5.3), encoded by NDE1.
- NADH_C21H29N7O14P2 [cytosol] + ubiquinone-9_C54H82O4 [mitochondria] -> NAD(+)_C21H27N7O14P2 [cytosol] + ubiquinol [mitochondria]. External NADH-ubiquinone oxidoreductase 2, mitochondrial (EC 1.6.5.3), encoded by NDE2.
- NAD(+)_C21H27N7O14P2 + malate_C4H6O5 <-> oxaloacetate_C4H4O5 + NADH_C21H29N7O14P2 in the mitochondria. Malate dehydrogenase, mitochondrial (EC 1.1.1.37), encoded by MDH1.
- ubiquinone-9_C54H82O4 + NADH_C21H29N7O14P2 -> NAD(+)_C21H27N7O14P2 + ubiquinol in the mitochondria. NADH-ubiquinone oxidoreductase, mitochondrial (EC 1.6.5.3), encoded by NDI1.
- fumarate_C4H4O4 <-> malate_C4H6O5 in the mitochondria. Fumarate hydratase, mitochondrial (EC 4.2.1.2), encoded by FUM1.
- fumarate_C4H4O4 + FADH2_C27H35N9O15P2 -> succinate_C4H6O4 + FAD_C27H33N9O15P2 in the mitochondria. Fumarate reductase, encoded by OSM1.
- succinate_C4H6O4 + FAD_C27H33N9O15P2 <-> fumarate_C4H4O4 + FADH2_C27H35N9O15P2 in the mitochondria. Succinate dehydrogenase [ubiquinone] cytochrome b subunit, mitochondrial (EC 1.3.5.1), encoded by SDH3.
- FADH2_C27H35N9O15P2 + ubiquinone-9_C54H82O4 <-> FAD_C27H33N9O15P2 + ubiquinol in the mitochondria. Succinate dehydrogenase [ubiquinone] cytochrome b subunit, mitochondrial (EC 1.3.5.1), encoded by SDH3.
- NADPH_C21H30N7O17P3 [cytosol] + 2 ferricytochrome c [mitochondria] -> 2 ferrocytochrome c [mitochondria] + NADP(+)_C21H28N7O17P3 [cytosol]. NADPH--cytochrome P450 reductase (EC 1.6.2.4), encoded by NCP1.
- oxygen + 6 H(+) + 4 ferrocytochrome c -> 4 ferricytochrome c in the mitochondria. Cytochrome c oxidase subunit 1 (EC 1.9.3.1), encoded by COX1.
- 1.5 H(+) + 2 ferricytochrome c + ubiquinol -> 2 ferrocytochrome c + ubiquinone-9_C54H82O4 in the mitochondria. Cytochrome b-c1 complex subunit Rieske, mitochondrial (EC 1.10.2.2), encoded by RIP1.

Subsystem: Oxidative phosphorylation